Immune Checkpoint Inhibitors in Human Glioma Microenvironment
Immune Checkpoint Inhibitors in Human Glioma Microenvironment. Amina Ghouzlani, et al. Front Immunol. 2021;12:679425. PMC8301219, F3

Immune checkpoint inhibitors in glioblastoma. The CTLA-4 immune checkpoint (A) operates early during the priming phase of the immune response. CTLA-4 preferentially binds to CD80/CD86 on the surface of APCs, thus leading to decreased T-cell activation and proliferation in the context of tumor antigen presentation. The T cell-expressed inhibitory PD-1 receptor interacts with PD-L1 (B), which is expressed on tumor cells. Engagement of PD-1 and PDL-1, in the context of tumor antigen- presentation by MHC class I molecules, induces T cell apoptosis, inhibits T cell activation/cytotoxicity, promotes Tregs proliferation and blocks the production of inflammatory mediators, resulting in T cell inactivity. TIM-3/GAL-9 pathway (C) negatively regulates T cell immunity and induces T cell apoptosis. *ICP, Immune Checkpoint.

Candidate Homo sapiens genes, from OCR of the figure and alias matching: TH, MICE, GAL
